A compound

## Properties
* Formula: C22H34N10O15P2R2

## Reactions
* this compound + H2O <=> [Dinitrogen reductase] + ADP-ribose (R03446, EC 3.2.2.24)
* NAD+ + [Dinitrogen reductase] <=> Nicotinamide + this compound (R03447, EC 2.4.2.37)

The compound described above: ADP-D-ribosyl-[dinitrogen reductase]
KEGG compound C01253
Also called: [Dinitrogen reductase]-Nomega-alpha-(ADP-D-ribosyl)-L-arginine

## Comment
* Generic compound in reaction hierarchy
* Dinitrogen reductase (ec 1.18.6.1) is inactivated by ADP-ribosylation.
* See active form

## Cross-references
* PubChem: 4473
